A lipid-related gene of Caenorhabditis elegans (LIPID MAPS Proteome Database).

Catalytic Activity: 1-phosphatidyl-1D-myo-inositol 4,5- bisphosphate + H(2)O = 1D-myo-inositol 1,4,5-trisphosphate + diacylglycerol.
Similarity: Contains 1 PI-PLC X-box domain.
Similarity: Contains 1 PI-PLC Y-box domain.
GO function: phosphatidylinositol phospholipase C activity (IEA)
GO process: intracellular signal transduction (IEA); lipid catabolic process (IEA)
Domains: PLC-like phosphodiesterase, TIM beta/alpha-barrel domain; Phosphoinositide phospholipase C family; Phospholipase C, phosphatidylinositol-specific , X domain; Phospholipase C, phosphatidylinositol-specific, Y domain; Phospholipase C, phosphoinositol-specific, EF-hand-like

Name of this entry: plc-2, Protein PLC-2 (Caenorhabditis elegans).